stephanthraniline A
Homo sapiens, Comparative Toxicogenomics Database, MeSH C555640

Stephanthraniline A results in decreased expression of mRNA:
- BCL2, CDK4, MYC (PMID 31378763)

Stephanthraniline A results in increased expression of mRNA:
- BAX, CDKN1A (PMID 31378763)

Stephanthraniline A results in decreased phosphorylation of protein:
- AKT1 (PMID 31378763)

Stephanthraniline A results in increased expression of protein:
- BAX (PMID 31378763)

Stephanthraniline A results in decreased expression of protein:
- BCL2 (PMID 31378763)

Stephanthraniline A results in increased cleavage of protein:
- PARP1 (PMID 31378763)

Interactions in context:
- benzyloxycarbonylvalyl-alanyl-aspartyl fluoromethyl ketone inhibits the reaction [stephanthraniline A results in increased cleavage of CASP3 protein] (PMID 31378763)
- stephanthraniline A results in decreased expression of and results in increased cleavage of CASP3 protein (PMID 31378763)
- stephanthraniline A results in decreased expression of and results in increased cleavage of CASP8 protein (PMID 31378763)
- stephanthraniline A results in decreased expression of and results in increased cleavage of CASP9 protein (PMID 31378763)
- benzyloxycarbonylvalyl-alanyl-aspartyl fluoromethyl ketone inhibits the reaction [stephanthraniline A results in increased cleavage of PARP1 protein] (PMID 31378763)

Effects on cell and tissue processes:
- benzyloxycarbonylvalyl-alanyl-aspartyl fluoromethyl ketone inhibits the reaction [stephanthraniline A results in increased apoptotic process], in HCT116 Cells (PMID 31378763)
- stephanthraniline A results in increased apoptotic process, in HCT116 Cells (PMID 31378763)
- benzyloxycarbonylvalyl-alanyl-aspartyl fluoromethyl ketone inhibits the reaction [stephanthraniline A results in decreased cellular metabolic process], in HCT116 Cells (PMID 31378763)
- stephanthraniline A results in decreased cellular metabolic process, in HCT116 Cells (PMID 31378763)
- [stephanthraniline A results in increased negative regulation of mitotic cell cycle] which results in increased G0 to G1 transition, in HCT116 Cells (PMID 31378763)
- stephanthraniline A results in increased negative regulation of mitotic cell cycle, in HCT116 Cells (PMID 31378763)
- stephanthraniline A affects regulation of mitochondrial membrane potential, in HCT116 Cells, Mitochondria (PMID 31378763)
